# CelR regulon

Organism: Thermotoga sp. RQ2
Source: RegPrecise 3
Regulator type: Transcription factor
Regulation mode: repressor
Size: 22 genes in 7 operons
Method: comparative genomics reconstruction; positions are relative to the first gene's start codon

Regulated operons:
Operon celQ
  Site: GTGAAAACAGTTTCAT at -48 (score 5.6)
  celQ (TRQ2_0623): Putative alpha-glucosidase (EC 3.2.1.-)
Operon celE-celF-celG-celK-celL-celR
  Site: ATGTAAACATTTTCAC at -70 (score 5.7)
  celE (TRQ2_1595): Predicted cellobiose ABC transport system, sugar-binding protein
  celF (TRQ2_1596): Predicted cellobiose ABC transport system, permease protein 1
  celG (TRQ2_1597): Predicted cellobiose ABC transport system, permease protein 2
  celK (TRQ2_1598): Predicted cellobiose ABC transport system, ATP-binding protein 1
  celL (TRQ2_1599): Predicted cellobiose ABC transport system, ATP-binding protein 2
  celR (TRQ2_1600): Predicted regulator of cellobiose and glucan utilization, LacI family
Operon TM0312-TM0313
  Site: ATGAAAACATTTTCAA at -58 (score 5.8)
  TM0312 (TRQ2_0619): Predicted dehydrogenase in CelR regulon, COG0673
  TM0313 (TRQ2_0618): Predicted aldo/keto reductase in CelR regulon, COG4989
Operon cbpA-bglA
  Site: ATGAAAACATTTTCAG at -59 (score 5.9)
  cbpA (TRQ2_0968): Cellobiose phosphorylase (EC 2.4.1.-)
  bglA (TRQ2_0969): Beta-glucosidase A (EC 3.2.1.21)
Operon cel12A-cel12B
  Site: ATGTAAACATTTTCAT at -41 (score 5.9)
  cel12A (TRQ2_1187): cytoplasmic endo-1,4-beta-glucanase (EC 3.2.1.4)
  cel12B (TRQ2_1188): extracellular endo-1,4-beta-glucanase (EC 3.2.1.4)
Operon gloR
  Site: ATGAAAACATTTTCAT at -179 (score 6.2)
  gloR (TRQ2_0632): Predicted glucose oligosaccharide utilization regulator, LacI family
Operon gloE-gloF-gloG-gloK-gloL-cel74-fucA-fucI
  Site: ATGAAAATGTTTTCAT at -74 (score 6.2)
  gloE (TRQ2_0631): Glucose oligosaccharide ABC transport system, sugar-binding protein
  gloF (TRQ2_0630): Glucose oligosaccharide ABC transport system, permease protein 1
  gloG (TRQ2_0629): Glucose oligosaccharide ABC transport system, permease protein 2
  gloK (TRQ2_0628): Glucose oligosaccharide ABC transport system, ATP-binding protein 1
  gloL (TRQ2_0627): Glucose oligosaccharide ABC transport system, ATP-binding protein 2
  cel74 (TRQ2_0626): extracellular endo-1,4-glucanase
  fucA (TRQ2_0625): Alpha-L-fucosidase (EC 3.2.1.51)
  fucI (TRQ2_0624): L-fucose isomerase, putative

Biological process: Cellobiose utilization
Effector: Cellobiose
Regulator family: LacI
Regulator locus tag: TRQ2_1600
Regulog: CelR - Thermotogales
